Tiamulin fumarate (USP)
KEGG drug D06128
Also called: Dynamutilin (TN)

[Properties]
- Formula: C28H47NO4S. C4H4O4
- Exact mass: 609.3335
- Mol weight: 609.82

[Efficacy]
- Antibacterial (veterinary), Protein biosynthesis inhibitor

[Targets]
- 50S ribosomal subunit

[Pathways of the targets]
- Ribosome (ko03010)

[Class]
- Antibacterial
- DG01813  Pleuromutilin

[Classification]
- Drug groups > Antibacterial > DG01813  Pleuromutilin > DG01437  Tiamulin
- Antimicrobials > Antibacterials > Protein biosynthesis inhibitor > Pleuromutilin

[Comment]
- Veterinary medicine
- Pleuromutilin derivative
- Chemical structure group: DG01437

[Cross-references]
- CAS: 55297-96-6
- PubChem: 47207786
- LigandBox: D06128
- NIKKAJI: J244.449F
